Organism: Homo sapiens
Category: Metabolite Pathway / Metabolic

Description:
Phosphatidylethanolamines (PE) are a class of phospholipids that incorporate a phosphoric acid headgroup into a diacylglycerol backbone. They are the second most abundant phospholipid in eukaryotic cell membranes, and contrary to phosphatidylcholine, it is concentrated with phosphatidylserine in the cell membrane's inner leaflet. In Homo sapiens, there exist two phosphatidylethanolamine biosynthesis pathways. In the visualization, all enzymes that are dark green in colour are membrane-localized. The first pathway synthesizes phosphatidylethanolamine from ethanolamine via the Kennedy pathway. First, the cytosol-localized enzyme choline/ethanolamine kinase catalyzes the conversion of choline into phosphocholine. Second, choline-phosphate cytidylyltransferase, localized to the endoplasmic reticulum membrane, catalyzes the conversion of phosphocholine to CDP-choline. Last, choline/ethanolaminephosphotransferase catalyzes phosphatidylcholine biosynthesis from CDP-choline. It requires either magnesium or manganese ions as cofactors. Phosphatidylethanolamine is also synthesized from phosphatidylserine at the mitochondrial inner membrane by phosphatidylserine decarboxylase. Phosphatidylserine, itself, is synthesized using a base-exchange reaction with phosphatidylcholine. This reaction is catalyzed by phosphatidylserine synthase which is located in the endoplasmic reticulum membrane.

Reactions:
1. PC(11M5/13M5) + L-Serine => PS(11M5/13M5) + Choline; catalyst: Phosphatidylserine synthase 1 (PTDSS1); EC 2.7.8.-
2. PS(11M5/13M5) => PE(11M5/13M5) + Carbon dioxide; catalyst: Phosphatidylserine decarboxylase proenzyme (PISD)
3. Ethanolamine + Adenosine triphosphate => Adenosine diphosphate + Hydrogen Ion + O-Phosphoethanolamine; catalyst: Choline kinase alpha (CHKA); EC 2.7.1.82
4. Cytidine triphosphate + O-Phosphoethanolamine => CDP-Ethanolamine + Pyrophosphate; catalyst: Ethanolamine-phosphate cytidylyltransferase (PCYT2); EC 2.7.7.14
5. CDP-Ethanolamine + DG(11M5/13M5/0:0) => Cytidine monophosphate + PE(11M5/13M5); catalyst: Choline/ethanolaminephosphotransferase 1 (CEPT1)

Linked pathways:
Phosphatidylcholine Biosynthesis via PC(11M5/13M5)

Proteins:
Phosphatidylserine synthase 1 (PTDSS1, P48651); Phosphatidylserine decarboxylase proenzyme (PISD, Q9UG56); Ethanolamine-phosphate cytidylyltransferase (PCYT2, Q99447); Choline/ethanolaminephosphotransferase 1 (CEPT1, Q9Y6K0); Choline kinase alpha (CHKA, P35790)

Metabolites:
Adenosine diphosphate; Adenosine triphosphate; CDP-Ethanolamine; Carbon dioxide; Choline; Cytidine monophosphate; Cytidine triphosphate; DG(11M5/13M5/0:0); Ethanolamine; Hydrogen Ion; L-Serine; O-Phosphoethanolamine; PC(11M5/13M5); PE(11M5/13M5); PS(11M5/13M5); Pyrophosphate

References:
PMID 22791820, PMID 10893425, PMID 19915674, PMID 1618328, PMID 16554811, PMID 15489334, PMID 9083101, PMID 14702039

Pathway: Phosphatidylethanolamine Biosynthesis PE(11M5/13M5) (SMP0030383, PW031265)